allyl alcohol
organism not stated, Comparative Toxicogenomics Database, MeSH C006463

Interactions in context:
- ADH protein affects the metabolism of allyl alcohol (PMID 3421708)
- GSR protein affects the susceptibility to allyl alcohol (PMID 3421708)

Effects on cell and tissue processes:
- allyl alcohol results in increased cell death, in Hepatocytes, Cells, Cultured (PMID 3421708)
- [Carmustine results in decreased activity of GSR protein] promotes the reaction [allyl alcohol results in increased cell death], in Hepatocytes, Cells, Cultured (PMID 3421708)
- Deferoxamine inhibits the reaction [allyl alcohol results in increased cell death], in Hepatocytes, Cells, Cultured (PMID 3421708)
- N,N'-diphenyl-4-phenylenediamine inhibits the reaction [allyl alcohol results in increased cell death], in Hepatocytes, Cells, Cultured (PMID 3421708)
- pyrazole inhibits the reaction [allyl alcohol results in increased cell death], in Hepatocytes, Cells, Cultured (PMID 3421708)
- allyl alcohol results in increased membrane lipid catabolic process, in Hepatocytes, Cells, Cultured (PMID 3421708)
- Deferoxamine inhibits the reaction [allyl alcohol results in increased membrane lipid catabolic process], in Hepatocytes, Cells, Cultured (PMID 3421708)
- N,N'-diphenyl-4-phenylenediamine inhibits the reaction [allyl alcohol results in increased membrane lipid catabolic process], in Hepatocytes, Cells, Cultured (PMID 3421708)
